MNXR148630: RNA-3'-phosphate:RNA ligase (cyclizing, AMP-forming)

Reaction: diphosphate (MNXM11) + H(+) (MNXM1) + AMP (MNXM728294) + RNA terminal-2',3'-cyclic-phosphate (MNXM741546) = ATP (MNXM3) + RNA 3'-terminal-phosphate (MNXM93895)
Mass and charge balanced.
EC numbers: 6.5.1.4 (RNA 3'-terminal-phosphate cyclase (ATP))

The same reaction in each source database:
- KEGG R04274 (RNA-3'-phosphate:RNA ligase (cyclizing, AMP-forming)): ATP + RNA 3'-terminal-phosphate <=> AMP + Diphosphate + RNA terminal-2',3'-cyclic-phosphate
